WSB1: innate immunity interactions
Curated in InnateDB. Organism: Homo sapiens.

TCEB1 physically interacts with WSB1 (physical interaction). anti tag coimmunoprecipitation, kidney cell line, PMID 15601820; two hybrid, PMID 19159283
TCEB2 physically interacts with WSB1 (physical interaction). anti tag coimmunoprecipitation, kidney cell line, PMID 15601820
WSB1 physically interacts with CUL5 (physical interaction). anti tag coimmunoprecipitation, kidney cell line, PMID 15601820
WSB1 physically interacts with RNF7 (physical interaction). anti tag coimmunoprecipitation, kidney cell line, PMID 15601820